Drug: Trebananib (USAN)
KEGG drug D10177
Also called: Trebananib (genetical recombination) (JAN); Tovasanib

## Properties
- Formula: C2794H4248N752O886S30
- Exact mass: 63470.2089
- Mol weight: 63510.14
- Type: Peptide
- Sequence: MDKTHTCPPC PAPELLGGPS VFLFPPKPKD TLMISRTPEV TCVVVDVSHE DPEVKFNWYV DGVEVHNAKT KPREEQYNST YRVVSVLTVL HQDWLNGKEY KCKVSNKALP APIEKTISKA KGQPREPQVY TLPPSRDELT KNQVSLTCLV KGFYPSDIAV EWESNGQPEN NYKTTPPVLD SDGSFFLYSK LTVDKSRWQQ GNVFSCSVMH EALHNHYTQK SLSLSPGKGG GGGAQQEECE WDPWTCEHMG SGSATGGSGS TASSGSGSAT HQEECEWDPW TCEHMLE (Disulfide bridge: 7-7', 10-10', 42-102, 148-206, 239-246, 275-282, 42'-102', 148'-206', 239'-246', 275'-282')

## Efficacy
- Antineoplastic, Angiogenesis inhibitor, Angiopoietin antagonist

## Targets
- ANGPT1
- ANGPT2

## Classification
- Target-based classification of drugs > Signaling molecules and receptors > Cytokines > Growth factors (RTK-binding) > ANGPT1
- Target-based classification of drugs > Signaling molecules and receptors > Cytokines > Growth factors (RTK-binding) > ANGPT2

## Comment
- Trebananib, which inhibits angiopoietin-1 and angiopoietin-2 binding to TIE2 tyrosine kinase receptor.

## Cross-references
- CAS: 894356-79-7
- PubChem: 135626895
